Curated chemical-gene interactions, Comparative Toxicogenomics Database
Organism: Mus musculus

Interactions in context:
- AHR gene mutant form results in increased secretion of the compound (PMID 32679164)
- SLCO1A1 protein affects the abundance of the compound (PMID 22461449)

Effects on cell and tissue processes:
- [1-Naphthylisothiocyanate affects bile acid metabolic process] which results in decreased abundance of the compound, in Liver (PMID 32579994)
- [1-Naphthylisothiocyanate affects bile acid metabolic process] which results in increased abundance of the compound, in Plasma (PMID 32579994)
- [1-Naphthylisothiocyanate affects bile acid metabolic process] which results in increased abundance of the compound, in Liver (PMID 32579994)
- [Ethanol affects bile acid metabolic process] which results in increased abundance of the compound, in Liver (PMID 35429548)
- [Ethinyl Estradiol affects bile acid metabolic process] which results in increased abundance of the compound, in Plasma (PMID 34058177)
- [[Ethinyl Estradiol co-treated with Metformin] affects bile acid metabolic process] which results in increased abundance of the compound, in Plasma (PMID 34058177)
- [procymidone affects bile acid metabolic process] which results in increased abundance of the compound, in Serum (PMID 36764477)
- SEW2871 inhibits the reaction [[1-Naphthylisothiocyanate affects bile acid metabolic process] which results in decreased abundance of the compound], in Liver (PMID 32579994)
- SEW2871 inhibits the reaction [[1-Naphthylisothiocyanate affects bile acid metabolic process] which results in increased abundance of the compound], in Plasma (PMID 32579994)
- SEW2871 inhibits the reaction [[1-Naphthylisothiocyanate affects bile acid metabolic process] which results in increased abundance of the compound], in Liver (PMID 32579994)
- [Methamphetamine results in decreased regulation of bile acid metabolic process] which results in decreased abundance of the compound, in Cecum (PMID 35688268)
- obeticholic acid inhibits the reaction [[Methamphetamine results in decreased regulation of bile acid metabolic process] which results in decreased abundance of the compound], in Cecum (PMID 35688268)
- [obeticholic acid results in decreased regulation of bile acid metabolic process] which results in increased abundance of the compound, in Cecum (PMID 35688268)
- [Polystyrenes affects regulation of bile acid metabolic process] which results in decreased abundance of the compound, in Liver (PMID 38291899)

Compound: taurohyodeoxycholic acid (MeSH C083510)
